Compound: 2-Amino-9,10-epoxy-8-oxodecanoic acid
KEGG compound C12027

## Properties
Formula: C10H17NO4
Exact mass: 215.1158
Mol weight: 215.25

## Classification
Lipids > FA  Fatty acyls > FA01 Fatty Acids and Conjugates > FA0106 Oxo fatty acids

## Cross-references
PubChem: 14184
ChEBI: 29471
LIPIDMAPS: LMFA01060176
NIKKAJI: J2.780.069F
